thiovarsolin A, thiovarsolin B, thiovarsolin C, thiovarsolin D biosynthetic gene cluster from Streptomyces varsoviensis (MIBiG BGC0001849)

Organism: Streptomyces varsoviensis (NCBI taxon 67373)
Biosynthetic class: ribosomal, unmodified
Locus: JOBF01000011.1, positions 155004-161953
Annotation: completeness complete, quality questionable.

Compounds
- thiovarsolin A: C16H27N6O4S+, 399.1809 Da; SMILES O=C(C(C)[NH2+]C(C)=O)N1CCCC1C(NC(C(O)=O)/C=C/CNC(N)=N)=S; bioactivity: cytotoxic; structure evidence: NMR; Mass spectrometry
- thiovarsolin B: C16H28N6O4S, 400.1893 Da; SMILES O=C(C(C)NC(C)=O)N1CCCC1C(NC(C(O)=O)CCCNC(N)=N)=S; bioactivity: cytotoxic; structure evidence: NMR; Mass spectrometry
- thiovarsolin C: C15H24N6O4S, 384.1580 Da; SMILES O=C(CNC(C)=O)N1CCCC1C(NC(C(O)=O)/C=C/CNC(N)=N)=S; bioactivity: cytotoxic; structure evidence: Mass spectrometry
- thiovarsolin D: C15H26N6O4S, 386.1736 Da; SMILES O=C(CNC(C)=O)N1CCCC1C(NC(C(O)=O)CCCNC(N)=N)=S; bioactivity: cytotoxic; structure evidence: Mass spectrometry

Genes, in cluster order
- ctg1_1. predicted role: transport
- ctg1_2. predicted role: biosynthetic; domains TfuA
- ctg1_3. predicted role: biosynthetic; domains YcaO
- ctg1_4
- ctg1_5. predicted role: biosynthetic, additional; domains pgm_amidino
- ctg1_6

References: doi:10.1101/494286